NFKB2: innate immunity interactions
Curated in InnateDB. Organism: Homo sapiens.

NFKB2 physically associates with BCL3 promoter (physical association; NFKB2 DNA). chromatin immunoprecipitation assay, lymphocyte, T-lymphocyte cell line, PMID 25089799
NFKB2 physically associates with TNF promoter (physical association; NFKB2 DNA, TNF DNA). chromatin immunoprecipitation assay, macrophage, spleen, PMID 23195252
RELA and NFKB1 physically associate with NFKB2 (physical association; NFKB1 DNA, NFKB2 DNA). anti bait coimmunoprecipitation, monocyte, peripheral blood mononuclear cell, PMID 25225662
RELA physically associates with NFKB2 gene (physical association; NFKB2 DNA). chromatin immunoprecipitation assay, epithelial cell, middle ear, PMID 24368180